Target: ZNF385D
Organism: Homo sapiens
Identifier: Q9H6B1
Protein name: Zinc finger protein 385D

Regulation collected from pathway and interaction resources:
1. FOXO3 (Forkhead box protein O3) induces transcription of ZNF385D [TFactS; PMID 18239069]

Intercellular roles and location: intracellular